Curated chemical-gene interactions, Comparative Toxicogenomics Database (part 2 of 2)
Organism: Mus musculus

- alpha-cyano-(3,4-dihydroxy)-N-benzylcinnamide inhibits the reaction [the compound results in increased phosphorylation of STAT1 protein] (PMID 22454431)
- stattic inhibits the reaction [the compound results in increased expression of STAT1 mRNA] (PMID 22454431)
- stattic inhibits the reaction [the compound results in increased phosphorylation of STAT1 protein] (PMID 22454431)
- alpha-cyano-(3,4-dihydroxy)-N-benzylcinnamide inhibits the reaction [the compound results in increased expression of STAT3 mRNA] (PMID 22454431)
- alpha-cyano-(3,4-dihydroxy)-N-benzylcinnamide inhibits the reaction [the compound results in increased phosphorylation of STAT3 protein] (PMID 22454431)
- stattic inhibits the reaction [the compound results in increased expression of STAT3 mRNA] (PMID 22454431)
- stattic inhibits the reaction [the compound results in increased phosphorylation of STAT3 protein] (PMID 22454431)
- 6-hydroxy-2,5,7,8-tetramethylchroman-2-carboxylic acid inhibits the reaction [the compound results in decreased expression of TFAM protein] (PMID 27363784)
- 2-(2-amino-3-methoxyphenyl)-4H-1-benzopyran-4-one inhibits the reaction [the compound results in increased expression of TNF mRNA] (PMID 36775139)
- 2-(4-morpholinyl)-8-phenyl-4H-1-benzopyran-4-one inhibits the reaction [the compound results in increased expression of TNF mRNA] (PMID 39147216)
- alpha-cyano-(3,4-dihydroxy)-N-benzylcinnamide inhibits the reaction [the compound results in increased expression of TNF mRNA] (PMID 22454431)
- Minocycline inhibits the reaction [the compound results in increased expression of TNF mRNA] (PMID 36775139, 39147216)
- pyrrolidine dithiocarbamic acid inhibits the reaction [the compound results in increased expression of TNF mRNA] (PMID 36775139)
- stattic inhibits the reaction [the compound results in increased expression of TNF mRNA] (PMID 22454431)
- pyrazolanthrone inhibits the reaction [the compound results in increased expression of TNFA mRNA] (PMID 36775139)
- 3-methyladenine promotes the reaction [the compound results in decreased expression of WNT3A protein] (PMID 36402210)

Effects on cell and tissue processes:
- the compound results in decreased adult feeding behavior (PMID 28666375)
- belnacasan inhibits the reaction [the compound results in increased apoptotic process], in Hippocampus, Neurons, Cell Line, Transformed (PMID 39617286)
- Dimethyl Fumarate inhibits the reaction [the compound results in increased apoptotic process], in Hippocampus, Neurons, Cell Line, Transformed (PMID 39617286)
- salubrinal inhibits the reaction [the compound results in increased apoptotic process], in Chondrocytes, Cell Line, Tumor (PMID 34673134)
- the compound results in increased apoptotic process, in Oocytes (PMID 26138683)
- the compound results in increased apoptotic process, in Brain, Cell Line, Tumor (PMID 29432840)
- the compound results in increased apoptotic process, in Kidney (PMID 33508416)
- the compound results in increased apoptotic process, in Chondrocytes, Cell Line, Tumor (PMID 34673134)
- the compound results in increased apoptotic process, in Leydig Cells (PMID 28697680)
- the compound results in increased apoptotic process, in Hippocampus, Neurons, Cell Line, Transformed (PMID 39617286)
- the compound results in increased autophagy, in Osteoblasts, Cell Line (PMID 36402210)
- the compound results in decreased bone growth, in Femur (PMID 35289972)
- the compound results in increased C-5 methylation of cytosine, in Oocytes (PMID 26138683)
- Acetylcysteine inhibits the reaction [the compound results in decreased cell growth], in Brain, Cell Line, Tumor (PMID 29432840)
- brusatol promotes the reaction [the compound results in decreased cell growth], in Brain, Cell Line, Tumor (PMID 29432840)
- the compound results in decreased cell growth, in Brain, Cell Line, Tumor (PMID 29432840)
- the compound results in decreased cell growth, in Leydig Cells, Cells, Cultured (PMID 30091165)
- zinc protoporphyrin promotes the reaction [the compound results in decreased cell growth], in Brain, Cell Line, Tumor (PMID 29432840)
- [MLKL protein affects the susceptibility to the compound] which affects cell population proliferation, in Cartilage, Articular, Chondrocytes (PMID 39966150)
- the compound results in decreased cell population proliferation, in Leydig Cells (PMID 28697680)
- belnacasan inhibits the reaction [the compound results in decreased cellular metabolic process], in Hippocampus, Neurons, Cell Line, Transformed (PMID 39617286)
- Dimethyl Fumarate inhibits the reaction [the compound results in decreased cellular metabolic process], in Hippocampus, Neurons, Cell Line, Transformed (PMID 39617286)
- salubrinal inhibits the reaction [the compound results in decreased cellular metabolic process], in Chondrocytes, Cell Line, Tumor (PMID 34673134)
- the compound results in decreased cellular metabolic process, in Chondrocytes, Cell Line, Tumor (PMID 34673134)
- the compound results in decreased cellular metabolic process, in Hippocampus, Neurons, Cell Line, Transformed (PMID 39617286)
- the compound results in increased cellular response to DNA damage stimulus, in Leydig Cells, Cells, Cultured (PMID 30091165)
- the compound results in increased cellular response to DNA damage stimulus, in Testis (PMID 27842451)
- the compound affects creatinine metabolic process, in Serum (PMID 33508416)
- [the compound affects creatinine metabolic process] which results in increased abundance of Creatinine, in Serum (PMID 33508416)
- the compound results in increased detection of hypoxia, in RAW 264.7 Cells (PMID 36115646)
- Aprepitant inhibits the reaction [the compound results in decreased eating behavior] (PMID 30336258)
- Granisetron inhibits the reaction [the compound results in decreased eating behavior] (PMID 30336258)
- the compound results in decreased eating behavior (PMID 30336258)
- Acetylcysteine inhibits the reaction [the compound results in decreased glutathione biosynthetic process], in Brain, Cell Line, Tumor (PMID 29432840)
- the compound results in decreased glutathione biosynthetic process, in Liver (PMID 23929680)
- the compound results in decreased glutathione biosynthetic process, in Brain, Cell Line, Tumor (PMID 29432840)
- the compound affects glutathione metabolic process, in Kidney (PMID 33508416)
- [the compound affects glutathione metabolic process] which results in decreased abundance of Glutathione, in Kidney (PMID 33508416)
- the compound affects glutathione peroxidase activity, in Liver (PMID 23929680)
- the compound results in decreased glutathione peroxidase activity, in Leydig Cells, Cells, Cultured (PMID 30091165)
- the compound results in increased glutathione transferase activity, in Liver (PMID 23929680)
- the compound results in decreased histone H3-K27 methylation, in Oocytes (PMID 26138683)
- the compound results in decreased histone H3-K9 dimethylation, in Oocytes (PMID 26138683)
- the compound results in increased inflammatory response, in Spleen (PMID 32240701)
- the compound results in decreased intestinal epithelial structure maintenance, in Ileum (PMID 31170431)
- the compound results in decreased intestinal epithelial structure maintenance, in Colon (PMID 31170431)
- the compound affects lactate dehydrogenase activity, in Serum (PMID 23929680)
- Minocycline inhibits the reaction [the compound results in decreased learning or memory], in Brain (PMID 36775139)
- the compound results in decreased learning or memory, in Brain (PMID 36775139)
- the compound affects lipid catabolic process, in Kidney (PMID 33508416)
- [the compound affects lipid catabolic process] which results in increased abundance of Malondialdehyde, in Kidney (PMID 33508416)
- the compound results in increased lipid catabolic process, in Liver (PMID 23929680)
- the compound results in increased lipid catabolic process, in Brain, Cell Line, Tumor (PMID 29432840)
- the compound results in increased lipid catabolic process, in Leydig Cells, Cells, Cultured (PMID 30091165)
- the compound results in increased lipid oxidation, in Dentate Gyrus (PMID 26314264)
- [the compound results in increased lipid oxidation] which results in increased abundance of Malondialdehyde, in Dentate Gyrus (PMID 26314264)
- Minocycline inhibits the reaction [the compound affects locomotory exploration behavior] (PMID 39147216)
- the compound affects locomotory exploration behavior (PMID 39147216)
- the compound affects meiotic spindle assembly, in Oocytes (PMID 26138683)
- the compound results in increased membrane disassembly, in RAW 264.7 Cells (PMID 36115646)
- the compound results in decreased mitochondrion organization, in Kidney Tubules, Epithelial Cells (PMID 33508416)
- the compound results in increased negative regulation of appetite (PMID 28666375)
- the compound results in increased negative regulation of canonical Wnt signaling pathway, in Femur (PMID 35289972)
- the compound results in increased negative regulation of cell growth, in Testis (PMID 27842451)
- the compound results in increased negative regulation of mitochondrial membrane potential, in Femur (PMID 35289972)
- the compound results in increased negative regulation of multicellular organism growth, in Body Regions (PMID 31170431)
- the compound results in decreased neuronal stem cell population maintenance, in Dentate Gyrus (PMID 26314264)
- the compound results in decreased oocyte maturation, in Oocytes (PMID 26138683)
- the compound affects osteoblast differentiation, in Osteoblasts, Cell Line (PMID 36402210)
- the compound results in decreased polar body extrusion after meiotic divisions, in Oocytes (PMID 26138683)
- the compound results in increased positive regulation of apoptotic process, in Dentate Gyrus (PMID 26314264)
- the compound results in increased positive regulation of apoptotic process, in Thymus Gland, Lymphocytes (PMID 26314264)
- the compound results in increased positive regulation of apoptotic process, in Femur (PMID 35289972)
- the compound results in increased positive regulation of autophagosome assembly, in RAW 264.7 Cells (PMID 36115646)
- the compound results in increased positive regulation of autophagy, in Femur (PMID 35289972)
- the compound results in decreased positive regulation of cardiac muscle cell differentiation, in Embryonic Stem Cells, Cells, Cultured (PMID 27363784)
- Minocycline inhibits the reaction [the compound results in increased positive regulation of microglial cell activation], in Brain (PMID 36775139)
- the compound results in increased positive regulation of microglial cell activation, in Brain (PMID 36775139)
- 6-hydroxy-2,5,7,8-tetramethylchroman-2-carboxylic acid inhibits the reaction [the compound results in decreased positive regulation of mitochondrion organization], in Embryonic Stem Cells, Cells, Cultured (PMID 27363784)
- the compound results in decreased positive regulation of mitochondrion organization, in Embryonic Stem Cells, Cells, Cultured (PMID 27363784)
- the compound results in decreased positive regulation of organ growth, in Brain (PMID 26314264)
- the compound results in decreased positive regulation of organ growth, in Liver (PMID 26314264)
- the compound results in decreased positive regulation of organ growth, in Thymus Gland (PMID 26314264)
- the compound results in decreased positive regulation of organ growth, in Spleen (PMID 26314264)
- 6-hydroxy-2,5,7,8-tetramethylchroman-2-carboxylic acid inhibits the reaction [the compound results in decreased positive regulation of p38MAPK cascade], in Embryonic Stem Cells, Cells, Cultured (PMID 27363784)
- the compound affects positive regulation of p38MAPK cascade, in Embryonic Stem Cells, Cells, Cultured (PMID 27363784)
- 6-hydroxy-2,5,7,8-tetramethylchroman-2-carboxylic acid inhibits the reaction [the compound results in increased positive regulation of reactive oxygen species biosynthetic process], in Embryonic Stem Cells, Cells, Cultured (PMID 27363784)
- the compound results in increased positive regulation of reactive oxygen species biosynthetic process, in Embryonic Stem Cells, Cells, Cultured (PMID 27363784)
- the compound results in increased positive regulation of reactive oxygen species biosynthetic process, in Femur (PMID 35289972)
- the compound results in increased positive regulation of reactive oxygen species biosynthetic process, in Testis (PMID 27842451)
- the compound results in increased protein modification process, in Serum (PMID 23929680)
- the compound results in increased protein modification process, in Liver (PMID 23929680)
- MLKL protein affects the reaction [[the compound affects proteoglycan biosynthetic process] which results in decreased abundance of Proteoglycans], in Cartilage, Articular (PMID 39966150)
- the compound affects proteoglycan biosynthetic process, in Cartilage, Articular (PMID 39966150)
- [the compound affects proteoglycan biosynthetic process] which results in decreased abundance of Proteoglycans, in Cartilage, Articular (PMID 39966150)
- Dimethyl Fumarate inhibits the reaction [the compound results in increased pyroptosis], in Hippocampus, Neurons, Cell Line, Transformed (PMID 39617286)
- the compound results in increased pyroptosis, in Hippocampus, Neurons, Cell Line, Transformed (PMID 39617286)
- the compound results in increased pyroptosis, in Hippocampus (PMID 39617286)
- [the compound results in increased pyroptosis] which results in increased expression of CASP1 protein, in Hippocampus (PMID 39617286)
- [the compound results in increased pyroptosis] which results in increased expression of GSDMD protein, in Hippocampus (PMID 39617286)
- [the compound results in increased pyroptosis] which results in increased expression of IL18 protein, in Hippocampus (PMID 39617286)
- [the compound results in increased pyroptosis] which results in increased expression of IL1B protein, in Hippocampus (PMID 39617286)
- the compound results in increased reactive oxygen species biosynthetic process, in Brain, Cell Line, Tumor (PMID 29432840)
- the compound affects reactive oxygen species metabolic process, in Kidney (PMID 33508416)
- [the compound affects reactive oxygen species metabolic process] which results in increased abundance of Reactive Oxygen Species, in Kidney (PMID 33508416)
- the compound affects regulation of mitochondrial membrane potential, in Brain, Cell Line, Tumor (PMID 29432840)
- the compound results in decreased regulation of neuron migration, in Dentate Gyrus (PMID 26314264)
- the compound results in decreased superoxide dismutase activity, in Brain, Cell Line, Tumor (PMID 29432840)
- the compound results in decreased superoxide dismutase activity, in Leydig Cells, Cells, Cultured (PMID 30091165)
- the compound results in decreased superoxide dismutase activity, in Kidney (PMID 33508416)
- the compound results in increased superoxide dismutase activity, in Liver (PMID 23929680)
- Minocycline inhibits the reaction [the compound affects swimming behavior] (PMID 39147216)
- the compound affects swimming behavior (PMID 39147216)
- the compound results in decreased testosterone biosynthetic process, in Testis, Leydig Cells, Cells, Cultured (PMID 25962641)
- the compound results in decreased testosterone secretion, in Testis, Leydig Cells, Cells, Cultured (PMID 25962641)
- the compound results in increased vacuole organization, in Podocytes (PMID 33508416)
- the compound results in increased vacuole organization, in Kidney Tubules, Epithelial Cells (PMID 33508416)
- the compound results in decreased Wnt signaling pathway, in Osteoblasts, Cell Line (PMID 36402210)

Compound: T-2 Toxin (MeSH D013605)
